Saxitoxin (part 2 of 2)
Danio rerio, Comparative Toxicogenomics Database, MeSH D012530

- ube2ia, ube2kb, ube2ql1, ube2r2, ube2z, ubtd2, ubtfl, ubxn2a, uck2a, ucp2, ugt1b1, ugt5b2, ugt8, ulk2, umad1, unc13a, uncx4.1, unm_sa1261, unm_sa1614, upf3a, upk3b, upp1, usf3, ush2a, usp19, usp49, vamp2, vash1, vasnb, vcpip1, vil1, vimr2, vip, vma22, vopp1b, vps37bb, vps4a, vsnl1b, vsx1, wbp1, wbp1la, wdr20a, wdr26a, wdr41, wdr47a, wdr47b, wdr53, wdr6, wfikkn2a, wfikkn2b, wizb, wscd1a, wscd1b, xbp1, xk, xkr4, xkr5b, xkr6b, xkr7a, xpr1a, xrcc3, ylpm1, ypel1, ythdf3, zbed4, zbed4l1, zbtb1, zbtb18, zbtb22b, zbtb25, zbtb3, zbtb33, zbtb37, zbtb39, zbtb4, zbtb47a, zbtb5, zbtb8a, zc3h10, zc3h12ab, zc3h12b, zdhhc15b, zdhhc2, zdhhc5a, zdhhc5b, zfhx4, zfp91, zfpm2b, zfta, zfyve28, zfyve9b, zmat5, zmp:0000000662, zmp:0000000991, zmynd19, znf1007, znf1035, znf106b, znf1079, znf1154, znf1155, znf1167, znf1184, znf1186, znf1187, znf148, znf207b, znf219, znf292a, znf395b, znf576.2, znf598, znf646, znf692, znf750, znf989, znf990, znrf1, zranb2, zup1, zwi (PMID 39571800)

Saxitoxin results in increased expression of mRNA:
- a2m3b, aak1a, aamp, abca1b, abcc2, abcc6b.2, abcg4b, abhd2a, abi3b, ablim3, abraa, abtb2b, acap2b, acer2, acp5a, acsl2, acsl4b, acsl5, acss1, acss3, actc1a, actn2b, acvr2ba, acyp2, adam9b, adamts17, adamts3, adamts7, adamtsl7, adarb1b, adarb2, adck1, adcy6a, adcy6b, add3a, adgre10, adgrg2a, adgrl2a, adgrl2b.1, adi1, adisspb, adka, adma, adora2aa, adora2ab, adpgk2, adprhl1, afap1l2, afg2a, afp4, agap1, agap3, agbl1, agfg1a, ago1, ago2, agpat9l, agr1, agtr1b, ahr2, aimp1b, ak2, ak5l, ak7a, akap13b, akap6, akr1a1a, akt1s1, alas1, alcamb, aldh1a2, aldoaa, aldob, aldocb, alg3, alkbh5, alx1, ambp, amot, amotl1, angel1, angptl4, angptl6, angptl7, ank2a, ankrd11, ankrd1a, ankrd37, ankrd6b, ankrd9, ano9b, anxa1c, aopep, aox5, ap3b1a, ap3d1, apbb2b, apcdd1l, apela, apoa1a, apoa1b, apoa2, apoa4a, apoa4b.1, apoa4b.2, apoa4b.3, apoba, apobb.1, apoc1, apoc2, apoeb, apom, aqp12, aqr, arb2a, arfgef1, arg2, arhgap29a, arhgap29b, arhgap35a, arhgap36, arhgap39, arhgap42b, arhgap46a, arhgap46b, arhgef12a, arhgef17, arhgef18a, arhgef25a, arhgef25b, arhgef3, arhgef37, arhgef38, arhgef39, arid1b, arid3c, arid4a, arid4b, arid5b, ark2cb, arl11, arl14, arl15a, arl9, armc9, arpp21, arrdc2, arrdc3b, arsg, arvcfb (PMID 39571800)
- arxa, asb11, asb2b, ascc3, atad3, ate1, atf3, atf7a, atf7ip, atg4b, atg4db, atic, atosa, atp10a, atp1a1a.1, atp1a1a.3, atp1a1a.4, atp1a1a.5, atp2b1b, atp7a, atp8b1, atr, atrip, atxn1a, atxn1l, atxn7, aup1, aurka, aurkb, auts2a, auts2b, axin1, b4galnt3b, b4galt5, bach1a, bach2b, bahcc1a, bahcc1b, bahd1, baiap2l1b, banp, bard1, baz2ba, bbc3, bbox1, bbs9, bcar1, bcas2, bcas3, bckdhbl, bcl2a, bcl6ab, bcl9l, bco2b, bcor, bhlhe40, bhlhe41, bhmt, bicc2, bicdl2, bin3, blf, blvra, bmf2, bmp4, bmp5, bmp6, bmp7b, bmper, bmpr1ab, bmpr1ba, bmpr1bb, bms1, bnc2, bnip3lb, boc, bop1, brip1, abtb3b, btf3, btg3, btk, brix1, c2cd2, c2cd4a, c3a.1, c3a.6, c4b, c5, c6.2, c7b, c8a, c8g, c9, cabcoco1, cabin1, cachd1, cacna1ha, cad, calcrla, camk1b, carhsp1, cars2, cartl, caska, CASKIN2, casp9, castor2, casz1, cbfa2t2, cbln10, cbsb, cbx2, ccbe1, ccdc120a, ccdc141, ccdc149a, ccdc157, ccdc6b, ccdc85ca, ccdc86, ccn1, ccn2a, ccng2, ccni2, ccny, cct2, cd2ap, cd68, cdc40, cdc42bpaa, cdc42bpab, cdc6, cdca7a, cdca7l, cdh15, cdh17, cdh7a, cdin1, cdk17, cdo1, cdon, cdyl, cebpa, cebpb, cebpd, celsr1a, celsr1b, celsr2, cemip2 (PMID 39571800)
- cenpx, cep128, cep131, cep170ba, cep57l1, cep89, cept1a, cercam, cers2b, cers5, cert1a, cert1b, ces2a, ces3, cfap210, cfap410, cfb, cfh, cfhl4, cfi, cgnl1, chaf1a, chaf1b, cherp, ches1, chka, chl1a, chrm2a, chrnb1, chrng, chst14, chtf18, chtf8, ciarta, cip2a, cipcb, cited2, ckap4, ckmt1, clcn2b, cldc1, cldn10b, cldn3d, clint1a, clmna, clocka, clu, cmbl, cmlc1, cmn, cnbpa, cndp1, cnksr3, cnn3a, cnot2, cntfr, col14a1a, col15a1b, col28a2a, col5a3a, col7a1l, col8a1a, colec12, colgalt2a, comp, comtd1a, coq8aa, coro7, cp, cpa6, cpeb3, crb2a, creb3l3b, creb5a, creb5b, crebrf, crema, crfb15, crhr1, crim1, crtc3, cry1b, cry2, cry-dash, csf1a, cspg4, cspp1a, csrnp1a, ctdp1, ctdsp1, ctnna1, ctnnal1, ctps1b, ctsh, ctsla, ctslb, ctsll, ctss2.1, cuedc1b, cxcl14, cxcr4a, cygb1, cyp1a, cyp24a1, cyp26a1, cyp27c1, cyp2aa1, cyp2aa4, cyp2aa9, cyp4t8, cyp51a1, cyt1l, cyth1b, dab2ipb, dacha, dachc, dao.1, dbpb, dbx2, dcbld1, dcc, dchs1a, dctd, ddb1, ddb2, ddit4, ddx10, ddx18, ddx21, ddx31, ddx4, ddx55, dennd2da, dennd4a, dennd4c, desma, dgcr2, dgke, dgkh, dhdds, dhrs3b, dhrs7ca, dhrs9, dhx37, diaph2, diaph3, dip2ca, disc1, disp1, dkc1 (PMID 39571800)
- dlc1, dlg5b.1, dlgap3, dlgap5, dmbx1a, dmbx1b, dmd, dmrt2a, dmtf1, dna2, dnaaf6, dnajb1b, dnajc17, dnase1l4.1, dnmbp, dnmt3aa, dnmt3ab, dnmt3bb.3, dock1, dock5, dot1l, dph1, dpp4, dpydb, drc11, drc2, dstyk, dusp4, dusp8a, dym, dynlt1b, dzip1, e2f3, ece2a, ece2b, edn2, ednrab, eed, eef1a1l1, eef2b, eeig1a, eepd1, efemp2a, efemp2b, efhd1, efna5b, egfl6, egln3, egr2b, eif1ad, eif2a, eif2s1b, eif3c, eif3d, eif3f, eif3g, eif3ha, eif3k, eif3m, eif3a, eif3l, eif4a2, eif4bb, eif4ebp3l, ek1, elf1, elfn1b, elmo3, eloa, elovl2, elp4, eme1, emp2, emsy, en2a, eno1a, eno4, epas1b, epdl2, epha2a, epha2b, epha3, epha4b, unm_sa34860, epha7, ephb4b, epoa, eps15l1b, eps8a, erc1b, erfl3, ero1a, esco2, esm1, ess2, ets1, eva1aa, exd3, exoc4, exosc8, ext1a, eya1, f13a1b, f2, f2rl1.2, f3b, fabp1b.1, fabp2, fabp3, fahd2a, fam110d, fam114a1, fam117bb, fam124a, fam167ab, fam169ab, entrep2, fam20a, fam217ba, fanca, fancb, fancd2, fancg, fank1, fars2, fastkd2, fat3a, fat4, faua, fbln1, fbn3, fbp1b, fbxl17, fbxl22, fbxl3l, fbxl5, fbxo32, fbxo34, fbxw7, fech, fen1, fermt1, fetub, fgb, fgd1, fgf11a, fgf20b, fgf8a, fgfr1a, fgfr1b (PMID 39571800)
- fgfr2, fgfr3, fgfrl1a, fgg, fhdc1, fhl1a, fhl2a, fhl3a, fhod3a, fign, fkbp10b, fkbp11, fkbp9, flnca, flncb, flt1, flt4, fn1b, fndc3a, fndc3ba, fndc3bb, fnip1, fnip2, fosab, foxa1, foxb1a, foxc1a, foxd1, foxf1, foxf2b, foxi2, foxj1a, foxk1, foxn2a, foxn3, foxo1a, foxo1b, foxp1a, foxp1b, fras1, frem1a, frem1b, frem3, frmd5b, frmd6, fsta, fstl1a, fto, ftr82, ftr92, furina, fuz, fxr2, fyco1a, fzd7a, fzr1a, g0s2, g2e3, g6pc1a.2, gab1, gab2, gabbr2, gabpb2b, gabra3, gad3, gadd45ba, gart, gas1b, gas2l1, gata4, gata5, gata6, gatad2b, gbf1, gbp, gbp1, gcgra, gch2, gcn1, gcna, gdpd5a, gfi1b, ggnbp2, ghra, gigyf1a, gins2, git2a, gkap1, gldc, gli1, gli2a, gli2b, gli3, glis2b, glis3, glsb, gltpd2b, gna11b, gnaia, gnrh2, gorasp1a, gpc1b, gpc5a, gpia, gpr4, gpsm2l, gpx4a, gpx7, gpx8, grb10a, grb10b, grb14, greb1, greb1l, grem2b, grhl2b, grip1, grip2a, grk5, gse1b, gsta.2, gtf3aa, gtpbp4, gulp1b, gys2, h1-0, h1-10, h2ax2, h3c13a, hacd4, hao1, hap1, hapln3, hbbe3, hbegfa, hdac12, hdac4, hdac5, hdac9b, hddc2, he1.1, he1.2, he1.3, helz, her12, her15.1, her15.2, her2, hes3, her4.1 (PMID 39571800)
- her4.2, her4.3, her4.4, her4.5, hes1, her8a, hes4, herc4, hey1, hey2, hgfa, hhla2a.1, hibadha, hic2, hif1an, hipk2, hipk3a, hipk3b, hist1h2a2, hist1h2a3, hist1h2a6, hist1h2a7, hist1h2a8, hist2h2l, histh1l1, hivep1, hivep2a, hjv, hk1, hk2, hlfa, hmcn2, hmga2, hnf1ba, hnrnph3, homeza, hoxb1a, hoxb2a, hoxc1a, hpf1, hprt1, hps4, hs6st1a, hs6st1b, hsp70.1, hsp70.2, hsp70.3, hsp70l, hsp90aa1.1, hsp90aa1.2, hspa1b, hspa8, hspa8b, hspb1, hspb9, hspb9l, hsph1, htr3a, iars1, iffo2a, ift70, igdcc4, igf1ra, igf1rb, igf2bp1, igfbp1a, igsf9a, il12rb2, il17rd, il2rgb, inavab, ing5a, ino80c, ino80da, inpp4b, insig1, insra, insrb, ints7, ipcef1, ipo11, ipo4, irak1bp1, irf2bp2b, irf6, irs1, irs2a, irx1b, irx3a, irx7, isg20, ism2a, itga11a, itga4, itga6a, itga9, itih2, itih3b.2, itih5, itpkb, itpr1a, itpr1b, itpr2, itprid2, itsn1, ivns1abpb, jag2b, jam2a, jarid2b, jmjd1cb, jmjd6, jun, jund, jupa, kank1a, kank2, kansl2, kat7b, katnb1, kazald2, kaznb, kcng4a, kcnh2a, kcnh3, kcnh5a, kcnj14, kcnma1a, kcnq5b, kctd9a, kdelr3, kdm2bb, kdm4aa, kdm4ab, kdm4b, kdm5ba, kdm6a, kdm7aa, khnyn, kif13bb, kif18a, kif21b, kif26aa, kif2c, kif4, kirrel2, kita, klb, klf11a, klf11b, klf12b (PMID 39571800)
- klf7a, klhdc3l, klhl29, klhl31, klhl38a, klhl4, klhl41a, klhl41b, klhl43, kmt2e, kmt5ab, kng1, ipo5, kremen1, krt17, krt18a.1, krt8, krt92, krt97, krt99, ksr1b, kxd1, l3mbtl3, lama1, lama5, lamb1a, lamb2l, larp1b, lats2, lcor, ldlrad2, lect2.1, leg1.1, lepa, lepr, lft1, lft2, lgals2b, lhfpl7, lig1, limch1a, lin28aa, lin28ab, lmf2a, lmo7a, lmo7b, lmod1a, lmx1ba, lmx1bb, lnx1, loxl2a, loxl3b, loxl5b, lpar1, lpla, lrba, lrch4, lrig1, lrig3, lrmda, lrp1ab, lrp5, lrpprc, lrrc8db, lrrk1, lrrn1, lsp1a, ltbp1, ltbp4, lxn, lyrm1, lyst, lzts2b, macc1, maff, mafk, magi2a, magi2b, magi3a, mak16, maml1, maml3, man1a1, man2a1, map1lc3cl, map2k7, map3k1, map3k21, map4k2, map7d1a, mapk12b, marchf7, mast2, mboat2a, mc5ra, mcf2a, mcl1b, mcm2, mcm4, mcm7, mcm8, mcm9, mcmbp, mcoln3a, mcu, mecom, mecp2, med13a, med27, mef2aa, mef2ca, mef2d, meis1b, men1, mep1bb, mertka, mespbb, metap1, metrn, mettl21e, mex3b, mgat4b, mgrn1a, mia, mib2, mid1ip1a, mid1ip1l, mid2, mideasb, mief2, mindy3, miox, mir153c, mknk2a, mknk2b, mkrn4, mlh1, mllt10, mllt3, mmachc, mmp30, mms22l, mnd1, mnta, mnx2b, mob3a, mocs3, mogat3a, morc3b, mospd2 (PMID 39571800)
- mpp7a, mpz, mrc2, mre11a, mrtfab, mrtfba, msh3, msi1b, msi2a, msi2b, msl1a, msmo1, msmp2, mss51, mst1, msx1b, msx2b, msx3, mta1, mtap, mterf1, mterf3, mthfd1b, mthfr, mthfsd, mtmr10, mtmr3, mtmr8, mtss1, mttp, musk, mustn1b, mvb12ba, mvp, mxd1, mxd4, mxtx1, mybbp1a, mybl2b, mycbpap, mycn, myh6, myh7, myh7bb, myl7, mylipa, mylk3, mylk4b, mymk, myo1d, myo9aa, myoc, myog, n4bp2, nab2, naca, nadk2, nadka, nanos3, nansb, nap1l1, nars2, nasp, nav1a, nav2b, nav3, nbas, nbeal2, ncam1b, ncapd2, ncaph, ncaph2, ncf1, nck2a, nck2b, nucleolin, ncoa1, ncoa2, ncoa3, ncoa7a, ncor1, ndrg1a, ndufaf7, nectin3a, nek6, nes, nexn, nfat5a, nfatc3a, nfe2, nfia, nfkb1, nfxl1, ngdn, nhsl1b, nid2a, nin, nkd1, nkd2b, nkx2.2b, nkx2.4b, nkx2.7, nkx2-9, nkx6-2, nlgn2a, nlk2, nme3, nme5, nmrk2, noc2l, noctb, nog2, nol12, nop53, nop56, nop58, notch1a, noto, nots, npc2.1, npm2b, npr2, nr2e1, nr2f5, nr2f6b, nr3c2, nr6a1a, nr6a1b, nrbp2a, nrg1, nrg2a, nrip1b, nsa2, nsd2, nsmce2, nsun2, nt5dc2, ntd5, ntf3, ntn1a, nuak1a, nuak2, nudt8, numbl, nup155, nup214, nup37, nup54, nup62l, nup98 (PMID 39571800)
- nxn, oatx, obi1, obsl1b, oc90, odad1, odad3, olig3, olig4, onecut3b, opn4b, opn5, opn9, optc, orc1, osbpl10b, osbpl3b, osbpl5, osbpl8, oser1, otud7b, otx1, otx2a, ovol1a, oxa1l, oxct1b, oxsm, oxsr1b, p2ry11, p3h2, p4ha1b, p4ha2, pabpc1a, paics, pald1a, palld, palm2akap2, palm3, pals1a, pappab, pard3ab, pard6gb, parvg, pask, pawr, pax3a, pax5, pax6a, pax7a, pax7b, pbxip1b, pcdh12, pcdh15b, pcdh19, pcdh1a, pcdh8.1, pcid2, pck1, pck2, pcmtd1, pcnx3, pcolcea, pcxb, pcyt1bb, pdcd11, pdcd4a, pde10a, pde3a, pde3b, pde4ca, pde4d, pdgfab, pdgfd, pdgfrb, pdha1b, pdk2b, pdk4, pdlim3b, pdlim5b, pdzrn3b, peak1, pepd, pfas, pfdn1, pfkfb1, pfkfb3, pfkfb4a, pfklb, pfkmb, pgam1a, pgm5, phactr4a, phf23a, phf6, phgdh, phlda1, phldb1b, phldb2b, pias1a, pias1b, pibf1, piezo1, pik3c2b, pik3ip1, pim2, pinx1, pitx3, pkhd1l1.1, pkhd1l1.2, pklr, pla2g12b, pla2g4c, plaat1l, plagl2, plce1, plch1, plcl5, pld1a, plecb, plekha3, plekha5, plekhg2, plekhh1, plekhn1, plg, plin2, plod1a, plod3, plxdc2a, plxna1a, plxna3, plxnb1a, plxnb2a.1, plxnb2b, pmm1, pno1, pnp5b, polr1a, polr1e, polr1g, polr3a, popdc2, popdc3, pot1, pou3f3a, ppap2d, ppargc1b, ppat, ppfibp1a, ppfibp1b (PMID 39571800)
- ppm1h, ppp1r12a, ppp1r13ba, ppp1r15a, ppp1r16b, ppp1r27b, ppp1r3aa, ppp1r3ab, ppp1r3cb, ppp1r3da, ppp1r9ala, ppp2r3a, ppp2r3b, ppp2r5a, ppp3ccb, prdm14, prdm16, prdm1a, prdm5, prdm9, prex1, prex2, prickle1a, prickle1b, prickle2b, prickle3, prim2, prkacba, prkag2b, prkcea, prkceb, prkchb, prmt3, prodha, prop1, prox1a, prpsap1, prrx1a, prtgb, prx, psph, ptbp3, ptch1, ptch2, ptgdsa, ptgs2a, pth1b, pthlha, ptk7a, ptpn11b, ptpn13, ptpn21, ptpn22, ptpn3, ptprfa, ptprfb, ptprga, ptprk, ptprn2, ptprna, ptprsa, pum3, pus7, pvalb9, pvrl2l, pwp1, pxna, pxnb, qki2, qkib, quoa, quob, rab11fip1a, rab11fip4b, rab12, rack1, rad18, rad23ab, rad51d, rad54l, raf1a, raf1b, ralgdsa, ran, rangap1a, rap1gapb, rapgef1b, rapgef2a, rapgef3, raph1a, rapsn, rargb, rasa4, rasal2, rasd1, rasgef1bb, rassf3, raver2, rbm19, rbm20, rbm24b, rbm26, rbm27, rbm28, rbm48, rbm5, rbms3, rbmx2, rbp2b, rbp4, rbpjb, rc3h2, rcan3, rcl1, rcn3, rcor3, rdh8b, renbp, reps1, rerea, retreg1, rexo4, rfc2, rfc4, rfc5, rfx1b, rfx2, rfx4, rfx7a, rgcc, rgl1, rgl3a, rgrb, rgs2, rgs4, rhobtb4, rhpn2, ribc2, rictorb, rida, rif1, rimkla, riox1, ripor1, rmp24, rn7sk, rnf166, rnf17, rnf24, rnf25 (PMID 39571800)
- rnf41l, robo1, robo3, rock2b, ror1, ror2, rpa1, rpf2, rpl10, rpl10a, rpl11, rpl12, rpl13, rpl13a, rpl14, rpl15, rpl17, rpl18, rpl18a, rpl19, rpl21, rpl22, rpl22l1, rpl23, rpl23a, rpl26, rpl27, rpl28, rpl3, rpl31, rpl32, rpl34, rpl36, rpl36a, rpl38, rpl4, rpl5a, rpl5b, rpl6, rpl7, rpl7a, rpl8, rpl9, rplp0, rplp1, rplp2b, rpph1, rprd2a, rps12, rps13, rps14, rps15a, rps16, rps18, rps2, rps21, rps23, rps24, rps26l, rps27.1, rps27.2, rps27a, rps27l, rps3, rps3a, rps4x, rps5, rps6, rps6ka5, rps6kb1a, rps8a, rps9, rpsa, rptor, rrbp1b, rreb1a, rreb1b, rrp1, rrp12, rrp7a, rrp9, rsbn1, rsl1d1, rsl24d1, rsrc1, rtkna, rtn4r, rundc3b, rx1, rx2, rax, rxrab, rxrga, rxrgb, ryr1a, ryr2b, s100p, s100z, s1pr2, samd10b, samd4a, sardh, sass6, sbno2a, scn4ab, scp2a, scube2, scube3, sdad1, sdccag8, sdk2a, sdk2b, sdr16c5a, sec14l1, sec61b, sema3fb, sema4ba, sema4c, sema5ba, sema6bb, sema6d, septin9b, serbp1a, serpina1, serpina1l, serpinc1, serpine2, serping1, sesn3, setbp1, sf3a1, sfmbt1, sfr1, sftpba, sfxn1, sgk2b, sgms1a, sgo1, sh2b3, sh2d3a, sh2d4ba, sh3d19, sh3pxd2aa, sh3rf1, shank3a, shha, shisal1a, shmt1, shroom4, sik1 (PMID 39571800)
- sipa1l1, sipa1l2b, sipa1l3, six1b, six4a, six4b, six5, ska1, skap1, skp2, slbp, slc12a7a, slc13a2, slc13a4, slc16a3b, slc1a3a, slc22a31, slc23a1, slc23a2, slc25a36b, slc25a37, slc25a38a, slc25a43, slc2a1b, slc2a2, slc2a3b, slc34a2b, slc35f1, slc38a4, slc38a5b, slc38a8b, slc39a14, slc39a5, slc41a1, slc44a1a, slc47a1, slc4a4a, slc6a6b, slc6a8, slc8a1a, slc9a1a, slco1d1, slit1a, slx4ip, smad9, smc4, smc5, smc6, smg6, smim1, smoc2, smtnl2, smtnl1, smyd1b, smyhc1, smyhc2, snai1a, snai1b, snai2, snai3, snapc1b, snd1, snrnau11, snrpb, snta1, snx22, snx6, soat2, sobpb, sox10, sox2, sox21a, sox3, sox6, sox9a, sp100.4, sp3a, sp6, sp8a, spag6, spata4, spdl1, spegb, spen, spi1b, spinb, spock1, sprb, spred2b, sptbn1, sqor, srbd1, src, srebf1, srfb, srgap1a, srgap2, srgap3, srlb, srprb, ssbp3a, st3gal3b, st3gal8, stab2, stap2b, stard13a, stard13b, stard15, stat3, stat5a, stat5b, stk10, stk24a, stk35, stk35l, stmn4l, stox1, stx17, stxbp5b, styxl2, suclg2, sulf1, sult6b1, supt16h, supt3h, svila, swi5, synpo2lb, tab1, tacc3, tamalin, tanc1a, tanc1b, tank, taok3a, tbc1d10ab, tbc1d15, tbc1d20, tbc1d22a, tbc1d4, tbcela, tbl1xr1a, tbl3, tbx16, tbx18, tbx2a, tbx2b, tbx3a, tbx5a, tcap (PMID 39571800)
- tcea3, tcf3a, tcf7l1a, tcf7l1b, tcima, tcn2, tdgf1, tdo2b, tead1a, tead3a, tead3b, tefa, tenm4, tent4b, tent5ba, terf2ip, terf2, tert, tesmin, tfa, tfpi2, tgfb1a, tgfbr1a, tgfbr3, tgm1, thbs1b, thbs4b, themis2, thoc5, thrab, thrap3a, tiam1a, tiam1b, tiam2a, ticrr, timm23a, tiparp, tjap1, tjp3, tktb, tln1, tm6sf2a, tmc2b, tmco4, tmed1a, tmem88a, tmem88b, tnfrsf19, tnfrsfa, tnks1bp1, tnksa, tnni2b.1, tnnt2a, tnnt2c, tnrc18, tns1b, tns2a, tns2b, tns3.2, tob1b, tonsl, topbp1, tor4aa, tox, tox2, tp53bp1, tp53i11b, tp73, tpst1l, tpx2, trabd2a, trappc8, trappc9, trdmt1, trh, trim35-34, trim63b, trim66, trim71, triobpb, trit1, trmt1, trmt10c, trmt1l, troap, trps1, tsc22d2, tsen54, tshz1, tspan10, tspan11, tspan33a, tspan3a, tspan9a, tsr2, tstd2, ttc27, ttc3, ttk, tuft1a, tut1, twist1a, txlnba, txlnbb, txnb, txnipa, txnipb, tyr, ubb, ube2j2, ubxn7, uckl1a, ucp1, ufl1, ufsp2, ugp2b, uhrf1, ulk4, unc5a, unc5b, unc5ca, unga, unkl, unm_hu7912, urb1, urod, usp13, usp24, usp25, usp28, usp2a, usp36, usp43a, usp46, usta, utp4, utrn, uvrag, uxt, vav2, vax2, vcana, vcanb, vcla, vclb, vdrb, ved, vegfaa, veph1, vgll2a (PMID 39571800)
- vgll2b, vgll3, vgll4l, vim, vps50, vps72b, vsx2, vtnb, vwa2, vwde, wasb, wasf3b, waslb, wdr3, wdr43, wdr7, wdr76, wdr91, wfikkn1, wnk1b, wnt1, wnt10a, wnt11, wnt11f2, wnt16, wnt2, wnt3, wnt3a, wnt4, wnt7ba, wnt7bb, wnt8b, wt1b, wwc1, wwtr1, xiap, xirp1, xndc1n, xpo1a, xpo1b, ydjc, yeats2, zbtb16a, zbtb16b, zbtb17, zbtb21, zbtb44, zbtb46, zc3h4, zc3h7ba, zcchc2, zcchc24, zcchc7, zdhhc14, zeb1a, zeb1b, zeb2a, zeb2b, zfp36l1b, zfpm1, zhx3b, zic1, zic2a, zic2b, zic4, zic5, zic6, zmiz2, chlsn, zmp:0000001082, zmym4.1, znf143a, znf335, znf385a, znf395a, znf414, znf423, znf438, znf488, znf503, znf507, znf513b, znf609a, znf668, znf703, znf710a, znf76, znfl2a, znhit6, znrf3, zyg11 (PMID 39571800)

Saxitoxin affects the expression of mRNA:
- aff2, cipca, cntnap3, cry1a, cry5, kif19, megf10, per1b, per2, per3, ptprua, pvalb3, sv2ca, zfpm2a (PMID 39571800)

Effects on cell and tissue processes:
- Saxitoxin results in decreased axon extension, in Embryo, Nonmammalian, Motor Neurons (PMID 39571800)
- Saxitoxin affects pigmentation, in Embryo, Nonmammalian (PMID 39571800)
- Saxitoxin affects reflex, in Embryo, Nonmammalian (PMID 39571800)
